A lipid-related gene of Arabidopsis thaliana (LIPID MAPS Proteome Database).

GO process: sphingolipid metabolic process (IMP); sterol metabolic process (IMP)
GO component: endoplasmic reticulum (IDA)
Domains: Arv1 protein

Name of this entry: ARV2, protein ARV2 (Arabidopsis thaliana).